Subunit: CYP1A1
Organism: Homo sapiens

Complexes listed under this subunit:
CYP1A1 x4 [PDB; PDB:6udm, PDB:4i8v, PDB:6dwn, PDB:6o5y, PDB:6udl, PDB:6dwm]